Organism: Homo sapiens

Regulation collected from pathway and interaction resources:
1. FGF14 (Fibroblast growth factor 14) inhibits [this gene product] [BioGRID, HINT, IntAct, SIGNOR; PMID 29359916, 25659151, 22364545, 20679355]
2. FGF13 (Fibroblast growth factor 13) inhibits [this gene product] [CellTalkDB, Cellinker, Fantom5, HPRD, Ramilowski2015, SIGNOR, connectomeDB2020, iTALK; PMID 15282281, 20679355]
3. CALM1 (Calmodulin-1) inhibits [this gene product] [SIGNOR; PMID 11807557]
4. CALM2 (Calmodulin-2) inhibits [this gene product] [SIGNOR; PMID 11807557]
5. CALM3 (Calmodulin-3) inhibits [this gene product] [SIGNOR; PMID 11807557]
6. CAMK2A (Calcium/calmodulin-dependent protein kinase type II subunit alpha) activates [this gene product] [PhosphoSite, SIGNOR; PMID 32611770]
7. CAMK2B (Calcium/calmodulin-dependent protein kinase type II subunit beta) activates [this gene product] [SIGNOR; PMID 32611770]
8. CAMK2D (Calcium/calmodulin-dependent protein kinase type II subunit delta) activates [this gene product] [SIGNOR; PMID 32611770]
9. CAMK2G (Calcium/calmodulin-dependent protein kinase type II subunit gamma) activates [this gene product] [SIGNOR; PMID 32611770]
10. FGF11 (Fibroblast growth factor 11) inhibits [this gene product] [SIGNOR; PMID 20679355]
11. FGF12 (Fibroblast growth factor 12) inhibits [this gene product] [SIGNOR; PMID 20679355]
12. GSK3B (Glycogen synthase kinase-3 beta) activates [this gene product] [SIGNOR; PMID 29642012]
13. MAPK14 (Mitogen-activated protein kinase 14) acts on [this gene product] [HPRD, PhosphoPoint, iPTMnet; PMID 16014723]
14. NEDD4L (E3 ubiquitin-protein ligase NEDD4-like) inhibits [this gene product] [SIGNOR; PMID 23778145]
15. ESR1 (Estrogen receptor) induces transcription of [this gene product] [PAZAR, SIGNOR, DoRothEA confidence D; PMID 22169964]
16. Transcription factors without a cited paper, each regulates transcription of [this gene product]: E2F1 [ENCODE-distal, PAZAR, RegNetwork, TRED, DoRothEA confidence A]
17. Phosphorylation at Ser541 by CAMK2A [PhosphoSite]
18. Phosphorylation at Ser561 by CAMK2G [SIGNOR; PMID 32611770]; CAMK2D [SIGNOR; PMID 32611770]; CAMK2B [SIGNOR; PMID 32611770]; CAMK2A [PhosphoSite, SIGNOR; PMID 32611770]
19. Phosphorylation at Ser641 by CAMK2G [SIGNOR; PMID 32611770]; CAMK2D [SIGNOR; PMID 32611770]; CAMK2B [SIGNOR; PMID 32611770]; CAMK2A [PhosphoSite, SIGNOR; PMID 32611770]
20. Phosphorylation at Thr642 by CAMK2G [SIGNOR; PMID 32611770]; CAMK2D [SIGNOR; PMID 32611770]; CAMK2B [SIGNOR; PMID 32611770]; CAMK2A [PhosphoSite, SIGNOR; PMID 32611770]
21. Phosphorylation at Thr1938 by GSK3B [SIGNOR; PMID 29642012]

Intercellular roles and location: cell surface, extracellular, intracellular, ion channel, peripheral, plasma membrane, transmembrane, transporter

Target: SCN8A
Identifier: Q9UQD0
Protein name: Sodium channel protein type 8 subunit alpha